Organism: Homo sapiens

Regulation collected from pathway and interaction resources:
1. AR (Androgen receptor) regulates transcription of [this gene product] [HTRIdb; PMID 20610535]

Intercellular roles and location: intracellular, transmembrane, transmembrane predicted

Target: NPIPB3
Identifier: Q92617
Protein name: Nuclear pore complex-interacting protein family member B3